BAK1 (Homo sapiens): relations recorded in Comparative Toxicogenomics Database
This database curates links between chemicals and genes. Its gene-to-gene pairs are inferred by rule, often only because both genes are linked to the same chemical, so the cited papers may not show a direct effect.

BAK1 changes the state of AIFM1 [PMID 22245142]; CYCS [PMID 12660240, 12941691].
BAK1 has its expression controlled by ASRGL1 [PMID 33347704]; ING4 [PMID 21052098]; SLC39A8 [PMID 30342059]; TGFB1 [PMID 28689299]; TNFSF10 [PMID 18226269, 19509267]; TRPM2 [PMID 27957685].
BAK1 has its state changed by ABCC2 [PMID 28189646, 29681089]; AGTR1 [PMID 26599707, 28189646]; APP [PMID 28189646, 33971107]; BCL2 [PMID 17308071]; BICD1 [PMID 28189646, 31846791]; CAPN1 [PMID 35525317]; CAPN2 [PMID 35525317]; CASP2 [PMID 16617056]; CAT [PMID 28189646, 30477822]; CD36 [PMID 34006824, 35380827]; CDH13 [PMID 28189646, 30476760]; CYP1A1 [PMID 28189646, 29627601, 29681089]; CYP1A2 [PMID 28189646, 29681089]; CYP2B6 [PMID 28189646, 29681089]; CYP2C19 [PMID 28189646, 29681089]; CYP2D6 [PMID 28189646, 29681089]; GEMIN4 [PMID 28189646]; GRB14 [PMID 27281273, 28189646]; GSTP1 [PMID 22228263, 24117884, 28189646, 30477822]; IL1F10 [PMID 28189646, 31846791]; IL1RN [PMID 28189646, 31846791]; IL6 [PMID 25133672, 26911440, 28189646]; KCNQ1 [PMID 27281273, 28189646]; MCL1 [PMID 17909059]; MIR149 [PMID 28189646, 34331613].
BAK1 has its state changed by MUC1 [PMID 17308071, 30041514]; NAT2 [PMID 28189646, 29681089]; PRKAA2 [PMID 28189646, 29753072]; PSEN1 [PMID 28189646, 33971107]; PTPRD [PMID 27281273, 28189646]; SLC31A1 [PMID 25594011, 35525317]; SLCO1B1 [PMID 28189646, 29681089]; SLCO1B3 [PMID 28189646, 29681089]; SOD2 [PMID 28189646, 30477822]; TAB2 [PMID 28189646]; TNFSF10 [PMID 17909059]; TRPV1 [PMID 26599707, 28189646]; UBE2E2 [PMID 27281273, 28189646]; VPS26A [PMID 27281273, 28189646]; XPC [PMID 26655675, 28189646].
BAK1 is affected by (+)-Tetrandrine [PMID 26822499]; (-)-citrinin [PMID 30428381]; (-)-epigallocatechin 3-gallate [PMID 18851785]; (S)-amphetamine [PMID 23820845]; (S)-naringenin [PMID 27838343]; 17beta-estradiol [PMID 23373633]; 2,2',4,4',5,5'-hexachlorobiphenyl [PMID 20638727]; 2,2',4,4'-Tetrabromodiphenyl ether [PMID 27589474]; 3,4-methylenedioxymethamphetamine [PMID 23820845]; 4,4'-sulfonyldiphenol [PMID 31945527]; 4-hydroxyphenyl retinamide [PMID 17273769]; 5-aza-2'-deoxycytidine [PMID 17908484]; 5-fluorouracil [PMID 9792140, 15489892, 16557594]; Arsenic Trioxide [PMID 11940349, 17530438, 19695276, 19730151, 24126434, 25174355 and 2 more]; Brusatol [PMID 33465425]; CGP 52608 [PMID 28238834]; Destruxin B [PMID 24434019]; Docetaxel [PMID 17308071, 17317842]; EC 3.4.21.4 (trypsin) inhibitor [PMID 19481592]; EC 3.5.1.98 (histone deacetylase) inhibitor [PMID 34929181]; Glucose [PMID 33962019]; Gold [PMID 22178767]; L-ascorbic acid [PMID 24126434]; LGK974 [PMID 30205152]; Licochalcone A [PMID 30055311].
BAK1 is affected by N(alpha)-methyl-L-tryptophan [PMID 31054353]; N-acetyl-L-cysteine [PMID 23339468]; N-benzyloxycarbonyl-L-leucyl-L-leucyl-L-leucinal [PMID 36346691]; N-methyl-4-phenylpyridinium [PMID 18266926, 27957685]; NORCANTHARIDIN [PMID 29193574]; Nutlin-3 [PMID 20850924]; Resveratrol [PMID 12002526, 12569576, 12902349, 16617056, 16731767, 17636462 and 3 more]; Rosiglitazone [PMID 17639046]; SB 203580 [PMID 17136320]; Salinomycin [PMID 34806536]; T-2 toxin [PMID 34581912]; Thiotepa [PMID 10822281]; U0126 [PMID 17317842]; acetochlor [PMID 25291404]; acetylsalicylic acid [PMID 11532860]; aflatoxin B1 [PMID 22100608]; alantolactone [PMID 22721982]; all-trans-retinoic acid [PMID 10965999, 15498508, 15894607, 16778211, 23724009, 33167477]; anthra[1,9-cd]pyrazol-6(2H)-one [PMID 17317842]; aristolochic acid A [PMID 33212167]; arsenite(3-) [PMID 17553788]; atorvastatin [PMID 19935899]; benzo[a]pyrene [PMID 27901495]; betulinic acid [PMID 33181113]; bisphenol A [PMID 21277958, 33039870, 33376534, 35439536, 35483150].
BAK1 is affected by bortezomib [PMID 17326159, 20850924]; butanal [PMID 26079696]; cadmium atom [PMID 23339468]; cadmium sulfide [PMID 27866839]; camptothecin [PMID 30581319]; capsaicin [PMID 19502594]; casticin [PMID 27862857]; celecoxib [PMID 19428934, 19682443]; chrysophanol [PMID 30300626]; cisplatin [PMID 11099651, 21052098, 21216935, 22285227, 27392435, 30871063 and 1 more]; coumarin [PMID 31199928]; curcumin [PMID 17277231, 17332930, 18226269, 33582110]; cylindrospermopsin [PMID 23726867]; deguelin [PMID 26592500]; delphinidin [PMID 29451351]; demethoxycurcumin [PMID 33582110]; deoxynivalenol [PMID 20702593]; desferrioxamine B [PMID 33962019]; dexamethasone [PMID 19428934, 30506661]; diallyl trisulfide [PMID 17513609, 23412769]; diclofenac [PMID 18191430]; diepoxybutane [PMID 17693053, 29792945]; dioscin [PMID 22334414, 29990575, 33359023]; dioxygen [PMID 33181113]; disodium selenite [PMID 16705456].
BAK1 is affected by disulfiram [PMID 24126434]; doxorubicin [PMID 15917298, 20856197, 26873546, 27087047, 29803840, 30009776 and 2 more]; epichlorohydrin [PMID 29792945]; esculetin [PMID 26388407]; ethyl methanesulfonate [PMID 23649840]; etoposide [PMID 15215046, 21745461]; farnesol [PMID 12530055]; farrerol [PMID 35833306]; fisetin [PMID 21216935]; flufenamic acid [PMID 27957685]; folic acid [PMID 30581319]; fonofos [PMID 22847954]; fulvestrant [PMID 35439536]; genistein [PMID 33347704]; geraniol [PMID 12530055]; hydrogen peroxide [PMID 12419474]; hyperforin [PMID 32485087]; indometacin [PMID 11532860]; iohexol [PMID 29705293]; iopamidol [PMID 29705293]; isoprenaline [PMID 24286936]; ivermectin [PMID 32959892]; lead(0) [PMID 35300571]; levamisole [PMID 11139434]; linalool [PMID 28567457].
BAK1 is affected by maneb [PMID 18266926]; mechlorethamine [PMID 22285227]; melatonin [PMID 10965999, 33962019]; melittin [PMID 34375656]; melphalan [PMID 22285227]; menadione [PMID 20044591]; methamphetamine [PMID 23820845]; methotrexate [PMID 21678067]; methyl 4alpha-methylergost-8,24(28)-diene-3,11-dion-26-oate [PMID 20557081]; methyl methanesulfonate [PMID 23649840, 30581319]; morphine [PMID 19070643]; mycophenolic acid [PMID 16505121]; navitoclax [PMID 21652541]; nickel atom [PMID 24768652, 25583101]; niclosamide [PMID 25988281]; nimesulide [PMID 21745461]; ochratoxin A [PMID 19367635, 30428381]; okadaic acid [PMID 31926150]; osthole [PMID 29319219]; paclitaxel [PMID 10822281, 24126434]; paracetamol [PMID 27761495]; paraquat [PMID 18056701, 18266926, 18836921, 22230393, 22678742, 30205152]; parathion [PMID 22847954]; parthenolide [PMID 16024633]; perfluorooctane-1-sulfonic acid [PMID 32790152, 34006824].
BAK1 is affected by perfluorooctanoic acid [PMID 32790152, 35123991]; perifosine [PMID 15781658]; perillyl alcohol [PMID 12530055]; phorbol 13-acetate 12-myristate [PMID 11139146]; pinostrobin [PMID 37164308]; platycodin D [PMID 23236765]; poly(ethylene imine) [PMID 25988281]; promethazine [PMID 31682805]; propylparaben [PMID 24481588]; pterostilbene [PMID 23313376]; pyrethrins [PMID 35321623]; quercetin [PMID 16280456, 17039455, 24368982, 30152185]; raloxifene hydrochloride [PMID 16202921]; rigosertib [PMID 22351695]; ritonavir [PMID 19386116]; romidepsin [PMID 27634878]; rottlerin [PMID 15917298]; selenomethylselenocysteine [PMID 25321483]; sorafenib [PMID 16109713, 17909059, 18200035, 24434019]; spiro compound [PMID 25320076]; sulindac [PMID 17136320]; surfactin peptide [PMID 34850538]; tamibarotene [PMID 15498508]; terbufos [PMID 22847954]; tert-butyl hydroperoxide [PMID 12419474].
BAK1 is affected by tetrachloro-1,4-benzoquinone [PMID 26901245]; trichostatin A [PMID 15781658]; tunicamycin [PMID 17553788]; urethane [PMID 28818685]; ursolic acid [PMID 20630652]; venetoclax [PMID 30647404]; vorinostat [PMID 15781658, 16144943, 19509267, 21652541]; xanthohumol [PMID 35229981].
BAK1 is in a complex with BAX; BCL2L1 [PMID 9020082, 14681455, 15901672, 22515821]; MCL1 [PMID 15077116]; RORA.